ZDB-PUB-190418-19 qdpra qdprb1 Drer
Organism: Danio rerio
Type: Gene Ontology causal activity model

Activities:
1. activity of qdprb.1 [mutant phenotype: PMID 30995231]
   is causally upstream of or within gliogenesis [mutant phenotype: PMID 30995231]

2. activity of qdprb.1 [mutant phenotype: PMID 30995231]
   is causally upstream of or within L-glutamine catabolic process [mutant phenotype: PMID 30995231]

3. activity of qdpra [mutant phenotype: PMID 30995231]
   is causally upstream of or within melanin biosynthetic process [mutant phenotype: PMID 30995231]

4. activity of qdpra [mutant phenotype: PMID 30995231]
   is causally upstream of or within L-phenylalanine catabolic process [mutant phenotype: PMID 30995231]

5. activity of qdprb.1 [mutant phenotype: PMID 30995231]
   is causally upstream of or within brain development [mutant phenotype: PMID 30995231]

6. 6,7-dihydropteridine reductase activity, enabled by qdprb.1 [direct assay: PMID 30995231]

Gene products: qdpra, qdprb.1